Reaction: Ceramide (homo sapiens) + D-Galactose = Galactocerebroside (homo sapiens) + H2O
Not balanced or not checked.
Compounds:
- Ceramide (homo sapiens) (MNXM1103817; biggM:crm_hs), C19H36NO3*, charge 0, SMILES [*]C(=O)N[C@@H](CO)[C@H](O)/C=C/CCCCCCCCCCCCC
- D-Galactose (MNXM1364488; biggM:gal), C6H12O6, charge 0, SMILES OC[C@H]1O[C@H](O)[C@H](O)[C@@H](O)[C@H]1O
- Galactocerebroside (homo sapiens) (MNXM1103989; biggM:galside_hs), C25H46NO8*, charge 0, SMILES [*]C(=O)N[C@@H](CO[C@@H]1O[C@H](CO)[C@H](O)[C@H](O)[C@H]1O)[C@H](O)/C=C/CCCCCCCCCCCCC
- H2O (WATER; mnx:WATER), H2O, charge 0, SMILES [H]O[H]

The same reaction in each source database:
- BiGG: Ceramide (homo sapiens) + D-Galactose = Galactocerebroside (homo sapiens) + H2O H2O

Names: Galactocerebrosidase

Source identifiers: BiGG GALC
MetaNetX MNXR99954
